naphthalene degradation (aerobic)

Organisms with evidence: Pseudomonas putida ATCC 17484, pseudomonas putida NP, Pseudomonas putida PpG7, Pseudomonas sp. ATCC 17483, Pseudomonas sp. NCIB9816-4, Pseudomonas sp. PG, Pseudomonas stutzeri AN10, Ralstonia sp. U2, Rhodococcus sp. NCIMB12038
Source: MetaCyc
The source copy stores no step order; order and directions below are inferred from shared metabolites.

Identifier: PWY-5427
Synonyms: salicylate degradation
Pathway class: Naphthalene Degradation
Part of: superpathway of aromatic compound degradation via 2-hydroxypentadienoate; naphthalene degradation to acetyl-CoA
Expected taxonomic range: Bacteria
Key reactions: naphthalene 1,2-dioxygenase
References: PMID 1245462, 10433976, 6277849, 1447127, 9573207, 10620687, 3007442, 4423716, 6278499, 3028396, 6259498

Summary:
Naphthalene is the simplest fused polycyclic aromatic hydrocarbon, and is abundant in soils. Several bacterial species are able to grow on naphthalene as the sole cource of carbon and energy [PMID 4423716, 10433976, 10620687]. At least two pathways for naphthalene degradation exist - an aerobic pathway and an anaerobic pathway. This pathway describes the aerobic process.

Naphthalene is catabolized through cis naphthalene dihydrodiol, salicylaldehyde, and salicylate. The latter is converted into either catechol, which is then degraded by either the meta or the ortho cleavage pathways to TCA cycle intermediates [PMID 1245462], or to gentisate, which is degraded by a different pathway to TCA cycle intermediates [PMID 9573207] (see salicylate degradation I and salicylate degradation II, respectively).

Several different models have been proposed for this pathway, due to the difficulty working with the unstable intermediate naphthalene-1,2-diol, which is rapidly and spontaneously oxidized in water to 1,2-naphthoquinone. The pathway presented here reflects the results of a careful analysis performed by Eaton and Chapman [PMID 1447127].

The genes encoding the enzymes required for the catabolism of naphthalene are often carried on plasmids, such as the NAH plasmids [PMID 6259498, 6277849, 6278499]. However, some organisms, such as Pseudomonas stutzeri AN10, carry these genes on their chromosome [PMID 10433976]. Transcription of the genes in this operon is regulated by a salicylate-dependent transcription regulator (such as NahR for the operon located on the NAH plasmid) [PMID 3028396, 3007442].

Reaction steps:
1. H+ + naphthalene + oxygen + NADH => (1R,2S)-1,2-dihydronaphthalene-1,2-diol + NAD+ (EC 1.14.12.12; NAPHTHALENE-12-DIOXYGENASE-RXN)
   enzyme: naphthalene 1,2-dioxygenase [Comamonas sp. JS765], encoded by nbzAb (Q8RTL5) + nbzAd (Q8RTL3) + nbzAc (Q8RTL4); cofactors: a Rieske [2Fe-2S] iron-sulfur cluster, FAD
   enzyme: naphthalene dioxygenase [Cupriavidus sp. PS12], encoded by tecA2 (O24677) + tecA1 (O24676) + tecA3 (O24678) + tecA4 (O24679)
   enzyme: naphthalene 1,2-dioxygenase [Pseudomonas sp. NCIB9816-4], encoded by ndoA (P0A185) + ndoC (P0A112) + ndoB (P0A110) + ndoR (Q52126); cofactors: a [2Fe-2S] iron-sulfur cluster, FAD
   enzyme: naphthalene 1,2-dioxygenase [Comamonas sp. JS765], encoded by nbzAa
   enzyme: naphthalene 1,2-dioxygenase [Pseudomonas sp. NCIB9816-4], encoded by nahAa, nahAb, nahAc, nahAd
2. (1R,2S)-1,2-dihydronaphthalene-1,2-diol + NAD+ => naphthalene-1,2-diol + NADH + H+ (EC 1.3.1.29; 1.3.1.29-RXN)
   enzyme: cis-1,2-dihydro-1,2-dihydroxynaphthalene-1, 2-dehydrogenase, encoded by nahB (Q9R9Y8); inhibited by p-chloromercuribenzoate, EDTA, 8-hydroxyquinoline, 2,2'-dipyridyl
3. naphthalene-1,2-diol + oxygen => H+ + 2-hydroxychromene-2-carboxylate (EC 1.13.11.56; RXN-8612)
   enzyme: 1,2-dihydroxynaphthalene dioxygenase [Pseudomonas sp. NCIB9816-4], encoded by nahC (Q7B7H7); inhibited by o-phenanthroline, Hg2+, Cu2+, bathophenanthroline sulfonate, 2,2'-dipyridyl, 4-methylcatechol (competitive), 8-hydroxyquinoline, 1,2-naphthoquinone (allosteric), 3-methylcatechol (competitive), Co2+, Fe3+
   enzyme: 1,2-dihydroxynaphthalene dioxygenase [Pseudomonas sp. C5pp], encoded by nahC
4. 2-hydroxychromene-2-carboxylate <=> trans-O-hydroxybenzylidenepyruvate (EC 5.99.1.4; RXNN-386)
   enzyme: 2-hydroxychromene-2-carboxylate isomerase [Pseudomonas sp. NCIB9816-4], encoded by nahD (Q51948); cofactors: glutathione
   enzyme: 2-hydroxychromene-2-carboxylate isomerase [Pseudomonas sp. C5pp], encoded by nahD
5. trans-O-hydroxybenzylidenepyruvate + H2O => salicylaldehyde + pyruvate (EC 4.1.2.45; RXN-8615)
   enzyme: trans-o-hydroxybenzylidenepyruvate hydratase-aldolase [Pseudomonas sp. NCIB9816-4], encoded by nahE (P0A144)
   enzyme: trans-o-hydroxybenzylidenepyruvate hydratase-aldolase [Pseudomonas sp. C5pp], encoded by nahE
6. salicylaldehyde + NAD+ + H2O => salicylate + NADH + 2 H+ (EC 1.2.1.65; 1.2.1.65-RXN)
   enzyme: salicylaldehyde dehydrogenase [Pseudomonas sp. NCIB9816-4], encoded by nahF (P0A391)
   enzyme: salicylaldehyde dehydrogenase [Pseudomonas sp. C5pp], encoded by nahF

Genes (21): nbzAb, nbzAd, nbzAc, tecA2, tecA1, tecA3, tecA4, ndoA, ndoC, ndoB, ndoR, nbzAa, nahAa, nahAb, nahAc, nahAd, nahB, nahC, nahD, nahE, nahF
